Pathway figure: Models of CO2 mediated morphogenesis in C
Paper: The transcription factor Flo8 mediates CO2 sensing in the human fungal pathogen Candida albicans. Han Du, et al. Mol Biol Cell. 2012 Jul 15;23(14):2692-2701. PMC3395658, F7
Text mining of the figure suggests these Homo sapiens genes: TPK1

Caption: Models of CO2 mediated morphogenesis in C. albicans. The unidentified pathway represents the major pathway involved in CO2-induced responses. The cAMP signaling and the unidentified pathway converge on the key regulator Flo8 in the regulation of white-to-opaque switching, whereas the two pathways converge on the Flo8–Efg1 complex in the regulation of filamentous growth. HSG, hyphal-specific genes; OSG, opaque-specific genes. (A) A model of CO2-induced filamentation. (B) A model of CO2-induced white-to-opaque switching. Wor1 contains a conserved potential PKA phosphorylation site and has been proven to function downstream of the cAMP pathway.
